# Deleted entry
EC 2.7.1.9
Class: Transferases > Transferring phosphorus-containing groups > Phosphotransferases with an alcohol group as acceptor

Comment:
- Deleted entry: acetylaminodeoxyglucose kinase

History:
- EC 2.7.1.9 created 1961, deleted 1965
